Organism: Homo sapiens
Modification: phosphorylation

Substrates and sites (the sources may list a subunit or partner of the modifying enzyme):
- HLA-A: Ser336 [HPRD; PMID 6333425]; Ser337 [HPRD; PMID 6333425]; Ser343 [HPRD; PMID 6333425]

Enzyme: PRKAR1A
Protein name: cAMP-dependent protein kinase type I-alpha regulatory subunit